RRP7A: pathway-derived functional interactions
Reactome functional interaction network. Organism: Homo sapiens.

RRP7A acts on [activation, same complex, shared input] BMS1, DCAF13, DDX47, DDX49, DDX52, DHX37, EMG1, FBL, IMP3, IMP4, KRR1, MPHOSPH10, NOC4L, NOP14, NOP56, NOP58, PDCD11, PWP2, RCL1, RRP9, SNU13, TBL3, UTP11, UTP14A, UTP20, UTP25, UTP3, UTP6, WDR3, WDR36, WDR46.
RRP7A acts on and is acted on by [activation, catalysis] XRN2.
RRP7A acts on and is acted on by [activation, same complex, shared input] FCF1, RPS14, RPS2, RPS6, RPS7, RPS9.
RRP7A is acted on by [activation, catalysis, same reaction] MTREX.
RRP7A is acted on by [activation, catalysis] EXOSC10, EXOSC5.
RRP7A is acted on by [activation, same complex, shared input] HEATR1, NOL11, UTP15, UTP4, WDR43, WDR75.
RRP7A is acted on by [activation] BOP1, FTSJ3, NIP7, NOL12, RBM28, RPS11, RPS13, RPS15A, RPS16, RPS23, RPS24, RPS27, RPS27L, RPS28, RPS3A, RPS5, RPS8, RRP1.
RRP7A is acted on by [catalysis] C1D, EXOSC1, EXOSC2, EXOSC3, EXOSC4, EXOSC6, EXOSC7, EXOSC8, EXOSC9, MPHOSPH6.
RRP7A is functionally linked, without direction, to [same complex, shared input] NOL6, RRP36, UTP18.
RRP7A is functionally linked, without direction, to [same reaction] NCL.